Heme Biosynthesis in an unnamed organism
Subsystem of Thomas2014 - The effect of aspirin resistance on platelet metabolism (constraint-based modelling) (BioModels MODEL1401290000), a genome-scale metabolic model of an unnamed organism. It holds 9 reactions and 7 genes.

1. 5-Aminolevulinate mitochondrial transport
   5-Amino-4-oxopentanoate cytosol [cytosol] <-> 5-Amino-4-oxopentanoate mitochondria [mitochondrion]

2. porphobilinogen synthase, EC 4.2.1.24
   2 5-Amino-4-oxopentanoate cytosol -> 2 H2O cytosol + H+ cytosol + Porphobilinogen cytosol  (cytosol)
   Genes: 210

3. coproporphyrinogen oxidase (O2 required), EC 1.3.3.3
   Coproporphyrinogen III cytosol + 2 H+ cytosol + O2 cytosol -> 2 H2O cytosol + Protoporphyrinogen IX cytosol + 2 CO2 cytosol  (cytosol)
   Genes: 1371

4. protoporphyrinogen IX mitochondrial transport
   Protoporphyrinogen IX cytosol [cytosol] <-> Protoporphyrinogen IX mitochondria [mitochondrion]

5. protoporphyrinogen oxidase, mitochondrial, EC 1.3.3.4
   2 Protoporphyrinogen IX mitochondria + 3 O2 mitochondria -> 6 H2O mitochondria + 2 Protoporphyrin mitochondria  (mitochondrion)
   Genes: 5498

6. Ferrochelatase, mitochondrial, EC 4.99.1.1
   Protoporphyrin mitochondria + Fe2+ -> 2 H+ mitochondria + Protoheme mitochondria  (mitochondrion)
   Genes: 2235

7. uroporphyrinogen decarboxylase (uroporphyrinogen III), EC 4.1.1.37
   4 H+ cytosol + Uroporphyrinogen III cytosol -> 4 CO2 cytosol + Coproporphyrinogen III cytosol  (cytosol)
   Genes: 7389

8. hydroxymethylbilane synthase, EC 2.5.1.61, 4.3.1.8
   4 Porphobilinogen cytosol + H2O cytosol -> 4 Ammonium cytosol + Hydroxymethylbilane cytosol  (cytosol)
   Genes: 3145

9. uroporphyrinogen-III synthase, EC 4.2.1.75
   Hydroxymethylbilane cytosol -> H2O cytosol + Uroporphyrinogen III cytosol  (cytosol)
   Genes: 7390